1H-pyrrole-2-carbonyl-[CloN5 prolyl-carrier protein] (cpd48900) in ModelSEED biochemistry

formula C19H29N4O9PR2S, charge 0; SMILES *[NH2+][C@@H](COP(=O)([O-])OCC(C)(C)[C@@H](O)C(=O)NCCC(=O)NCCSC(=O)c1ccc[nH]1)C(*)=O

MetaCyc Pyrrole-2-carbonyl-CloN5

Formed in:
- 2 ETF-Oxidized + L-prolyl-[CloN5 prolyl-carrier protein] <=> H+ + 2 ETF-Reduced + 1H-pyrrole-2-carbonyl-[CloN5 prolyl-carrier protein] (rxn59342)
Consumed in:
- a holo-[CloN1 prolyl-carrier protein] + 1H-pyrrole-2-carbonyl-[CloN5 prolyl-carrier protein] <=> a holo-[CloN5 prolyl-carrier protein] (rxn57633)